A lipid-related gene of Arabidopsis thaliana (LIPID MAPS Proteome Database).

GO function: ATP binding (IEA); inositol pentakisphosphate 2-kinase activity (IEA)
Domains: Inositol-pentakisphosphate 2-kinase

Together, these records describe AT1G22100, Inositol-pentakisphosphate 2-kinase family protein (Arabidopsis thaliana).